Activation of autophagosome assembly by ATM-CHK2-TRIM32-ATG7 axis (Human)
Organism: Homo sapiens
Type: Gene Ontology causal activity model

Activities in causal order:
1. protein serine/threonine kinase activity, enabled by ATM [direct assay: PMID 11375976]
   input: CHEK2 [15342622]
   part of: response to oxidative stress (part of response to starvation (part of positive regulation of autophagosome assembly)) [PMID 37943659]
   directly positively regulates (+) step 2 (CHEK2 protein serine kinase activity) [direct assay: PMID 11375976]
2. protein serine kinase activity, enabled by CHEK2 [mutant phenotype: PMID 37943659]
   input: TRIM32 [PMID 37943659]
   part of: response to oxidative stress (part of response to starvation (part of positive regulation of autophagosome assembly)) [PMID 37943659]
   directly positively regulates (+) step 3 (TRIM32 ubiquitin protein ligase activity) [mutant phenotype: PMID 37943659]
3. ubiquitin protein ligase activity, enabled by TRIM32 [mutant phenotype: PMID 37943659]
   input: ATG7 [PMID 37943659]
   occurs in: autophagosome [PMID 37943659]
   part of: protein K63-linked ubiquitination (part of response to oxidative stress (part of response to starvation (part of positive regulation of autophagosome assembly))) [PMID 37943659]
   directly positively regulates (+) step 4 (ATG7 Atg12 activating enzyme activity) [mutant phenotype: PMID 37943659]
4. Atg12 activating enzyme activity, enabled by ATG7 [sequence similarity: PMID 20723759]
   occurs in: autophagosome [PMID 37943659]
   part of: autophagosome assembly [PMID 22170151]

Gene products: ATG7, ATM, CHEK2, TRIM32